Curated chemical-gene interactions, Comparative Toxicogenomics Database
Organism: Mus musculus

Effects on cell and tissue processes:
- [2,3,7,8-tetrachlorodibenzofuran results in increased positive regulation of ceramide biosynthetic process] which results in increased abundance of the compound, in Liver (PMID 34097992)
- AHR gene mutant form inhibits the reaction [[2,3,7,8-tetrachlorodibenzofuran results in increased positive regulation of ceramide biosynthetic process] which results in increased abundance of the compound], in Liver (PMID 34097992)

Compound: 2-octadecanoylamino-1,3-dihydroxy-octadecene-4 (MeSH C417740)
